Possible Homo sapiens genes, matched automatically to the figure's text: GDF15, FGF21, ADM, ANGPTL4, NADK, NMNAT1, NCAM2, F2R, CDH15, BDNF, NEFL, APP, AGRN, CXADR

Caption: Mechanistic model of inflammation, mitochondrial dysfunction, and neuromuscular junction characteristics of HF and LF octogenarians. (Right). Each participant has an inflammatory score assigned from 114 immune pathway proteins correlated with the physical functioning group, which showed a high pro‐inflammatory profile in LF. Skeletal muscle OXPHOS score correlation with serum inflammatory score is shown. HF octogenarians have low inflammatory profile with better OXPHOS score while NF has low OXPHOS function and high inflammatory profile. Higher abundance of Agrin associated with higher inflammatory profile. Each participant is represented as a gray circle and a blue/red regression line with confidence interval. Spearman's rank correlation p‐value is shown at the bottom of the graph
Paper: Serum Proteomic and Metabolomic Signatures of High Versus Low Physical Function in Octogenarians. Ceereena Ubaida‐Mohien, et al. Aging Cell. 2025 May;24(5). PMC12073904, F7
Pathway figure: Mechanistic model of inflammation, mitochondrial dysfunction, and neuromuscular junction characteristics of HF and LF octogenarians
